Target: ZNF567
Organism: Homo sapiens
Identifier: Q8N184
Protein name: Zinc finger protein 567

Regulation collected from pathway and interaction resources:
1. MAP3K20 (Mitogen-activated protein kinase kinase kinase 20) acts on ZNF567 [HuRI, IntAct, PhosphoPoint, SPIKE; PMID 16189514, 21516116, 25416956, 31515488, 32296183]
2. Transcription factors without a cited paper, each regulates transcription of ZNF567: STAT1 [KEGG, PAZAR, DoRothEA confidence A]

Intercellular roles and location: intracellular